# Shikimate kinase (gene AROK, UniProt B9E6S1, HMDBP12983); also called SK

Organism: Macrococcoides caseolyticum JCSC5402
EC: 2.7.1.71
Specific function: Catalyzes the specific phosphorylation of the 3-hydroxyl group of shikimic acid using ATP as a cosubstrate.
Domains: SKI (PF01202)

## Pathways
Biosynthesis of amino acids (map01230); Biosynthesis of secondary metabolites (map01110); chorismate biosynthesis; Phenylalanine, tyrosine and tryptophan biosynthesis (map00400)

## Associated metabolites
D-Erythrose

## Gene Ontology
Biological process: cellular amino acid biosynthetic process; aromatic amino acid family biosynthetic process; chorismate biosynthetic process
Cellular component: cytoplasm
Molecular function: magnesium ion binding; ATP binding; shikimate kinase activity

## References
PMID 19074389